Organism: Homo sapiens

Regulation collected from pathway and interaction resources:
- PRKACA (cAMP-dependent protein kinase catalytic subunit alpha) acts on [this gene product] [PhosphoSite, iPTMnet; PMID 26387949, 30204502]
- FOXP3 (Forkhead box protein P3) regulates transcription of [this gene product] [HTRIdb; PMID 20554955]
- Phosphorylation at Ser39 by PRKACA [PhosphoSite]
- Binding partners, no direction known: ATP5F1B [HINT, IntAct; PMID 33961781, 37244256, 30021884]; CHD3 [HPRD, SPIKE; PMID 16169070, 16713569]; UBQLN4 [HPRD, SPIKE; PMID 16713569]

Intercellular roles and location: intracellular

Target: ATP5IF1
Identifier: Q9UII2
Protein name: ATPase inhibitor, mitochondrial